MNXR120167: reaction in the MetaNetX namespace

Reaction: S-adenosyl-L-homocysteine + griseophenone D + H(+) = S-adenosyl-L-methionine + 2-(2,4-dihydroxy-6-oxidobenzoyl)-5-hydroxy-3-methylbenzenolate
Mass and charge balanced.
EC numbers: 2.1.1

The same reaction in each source database:
- MetaCyc RXN-16534: S-adenosyl-L-methionine + 2-(2,4-dihydroxy-6-methylbenzoyl)benzene-1,3,5-triol => griseophenone D + S-adenosyl-L-homocysteine + H+
- Rhea 73923: 2-(2,4-dihydroxy-6-oxidobenzoyl)-5-hydroxy-3-methylbenzenolate + S-adenosyl-L-methionine = griseophenone D + S-adenosyl-L-homocysteine + H(+)
- ModelSEED rxn43969: S-Adenosyl-L-methionine + 2-(2,4-dihydroxy-6-methylbenzoyl)benzene-1,3,5-triol = S-Adenosyl-homocysteine + H+ + griseophenone D
